hdac1 (ZFIN:ZDB-GENE-020419-32)
Organism: Danio rerio
Type: Gene Ontology causal activity model

Annotated activities:
- hdac1 has histone acetyltransferase activity [sequence similarity: PMID 15169759]
- hdac1 acts causally upstream of or within oligodendrocyte differentiation [mutant phenotype: PMID 16324829]
- hdac1 acts causally upstream of or within convergent extension involved in axis elongation [mutant phenotype: PMID 17716875]
- hdac1 acts causally upstream of or within retina morphogenesis in camera-type eye [mutant phenotype: PMID 23669349]
- hdac1 acts causally upstream of or within hematopoietic progenitor cell differentiation [mutant phenotype: PMID 24240475]
- hdac1 acts causally upstream of or within embryonic skeletal system development [mutant phenotype: PMID 23667588]
- hdac1 acts causally upstream of or within peripheral nervous system neuron development [mutant phenotype: PMID 23667588]
- hdac1 acts causally upstream of or within positive regulation of neurogenesis [mutant phenotype: PMID 15169759]
- hdac1 acts causally upstream of or within negative regulation of cell population proliferation [mutant phenotype: PMID 15895391]
- hdac1 acts causally upstream of or within osteoblast proliferation [mutant phenotype: PMID 24779377]
- hdac1 acts causally upstream of or within melanocyte differentiation [mutant phenotype: PMID 18068699]
- hdac1 acts causally upstream of or within digestive tract development [mutant phenotype: PMID 18687323]
- hdac1 acts causally upstream of or within fin regeneration [mutant phenotype: PMID 24779377]
- hdac1 acts causally upstream of or within brain development [mutant phenotype: PMID 27458029]
- hdac1 acts causally upstream of or within rostrocaudal neural tube patterning [mutant phenotype: PMID 14975724]
- hdac1 acts causally upstream of or within facial nucleus development [mutant phenotype: PMID 17716875]
- hdac1 acts causally upstream of or within exocrine pancreas development [mutant phenotype: PMID 18687323]
- hdac1 acts causally upstream of or within determination of dorsal identity [mutant phenotype: PMID 14975724]
- hdac1 acts causally upstream of or within liver development [mutant phenotype: PMID 18687323]
- hdac1 acts causally upstream of or within dorsal/ventral pattern formation [genetic interaction: PMID 22595677]
- hdac1 acts causally upstream of or within Wnt signaling pathway [genetic interaction: PMID 17879313]
- hdac1 acts causally upstream of or within neuron migration [mutant phenotype: PMID 17716875]
- hdac1 acts causally upstream of or within epithelial cell proliferation [mutant phenotype: PMID 21301206]
- hdac1 acts causally upstream of or within hematopoietic stem cell differentiation [mutant phenotype: PMID 19332767]